# Prometon
KEGG compound C14186
Also called: 2,4-Bis(isopropylamino)-6-methoxy-1,3,5-triazine

[Properties]
* Formula: C10H19N5O
* Exact mass: 225.1590
* Mol weight: 225.29

[Classification]
* Pesticides > Pesticides > Herbicides > Triazine herbicides

[Cross-references]
* CAS: 1610-18-0
* PubChem: 7846996
* ChEBI: 34934
* J-GLOBAL: J9.507I
